KIR3DS1: pathway-derived functional interactions
Reactome functional interaction network. Organism: Homo sapiens.

- KIR3DS1 is functionally linked, without direction, to [same complex, shared input] TYROBP.
- KIR3DS1 is functionally linked, without direction, to [same complex] HLA-B.